MNXR193814: reaction in the MetaNetX namespace

Reaction: oxoarsinite + H2O = arsenite
Mass and charge balanced.
Compounds:
- oxoarsinite (MNXM1369462; metacycM:CPD-24317), AsO2, charge -1, SMILES O=[As][O-]
- H2O (WATER; mnx:WATER), H2O, charge 0, SMILES [H]O[H]
- arsenite (MNXM739272; chebi:29242), H2AsO3, charge -1, SMILES [H]O[As]([O-])O[H]

The same reaction in each source database:
- MetaCyc RXN-22312: oxoarsinite + H2O => arsenite
